Organism: Mus musculus

Receptors in cell-cell communication lists:
1. Cysltr1 (Cysteinyl leukotriene receptor 1): listed by MEBOCOST; metabolite receptor
2. Cysltr2 (Cysteinyl leukotriene receptor 2): listed by MEBOCOST; metabolite receptor

Ligand: Leukotriene E4